Aluminum zirconium trichlorohydrate (USP)
KEGG drug D02874

[Efficacy]
- Anhidrotic

[Cross-references]
- CAS: 98106-53-7
- PubChem: 17397031
